# Clinofibrate
Type: chemical
Organism: Homo sapiens
Identifier: CHEBI:31412

Targets:
Clinofibrate (chemical) down-regulates HMGCR by chemical inhibition. Other